SMPD3 (Homo sapiens): relations recorded in Recon X
The pairs below are inferred automatically from reactions and complexes. Any citations are for those, not for the pair itself.

SMPD3 catalyses a step that precedes the step catalysed by ASAH1 [PMID 8955159, 10395296, 10823942, 12154098, 12566438, 12866359 and 1 more]; CERT1 [PMID 12803919, 14685229, 15596449, 15907394].
SMPD3 controls consumption of sphingomyelin d18:1(1+) [PMID 10823942].
SMPD3 controls production of N-acylsphingosine [PMID 10823942]; choline phosphate(1-) [PMID 9520418, 10823942, 12566438, 12885774, 15458386].